The Type IV (Conjugal DNA-Protein Transfer or VirB) Secretory Pathway (IVSP) Family (TC 3.A.7) (part 2 of 2)
============================================================

Transporter Classification Database family. Class 3: Primary Active Transporters; subclass 3.A: P-P-bond-hydrolysis-driven transporters. 25 transport systems.

3.A.7.13.1  The putative type IV secretion system of Bacillus anthracis (most genes are encoded on the two virulience plasmids pXO1 and pXO2; Grynberg et al., 2007).
Example: Type IV secretion system of Bacillus anthracis pXO1-42 (like VirD4; BXA0064; Q8KYQ0) pXO1-57 (like VB4; BXA0083; Q8KYP1) pXO1-58 (like CpaE; BXA0084; Q8KYP0) pXO1-59 (like CpaF, VirB11; BXA0085; Q7CMH0) pXO1-60 (like TadB, TadC; BXA0086; Q7CMG9) pXO1-61 (like TadB, TadC; BXA0087; Q8KYN9) pXO1-63 (like PilA; BXA0089; Q8KYN8) pXO1-64 (like PilA; BXA0090; Q7CMG7) pXO1-66 (like PapD; BXA0092; Q7CMG6) pXO1-67 (like CheW; BXA0093; Q7CMG5) pXO1-68 (like CpaA; BXA0068; Q8KYP9) pXO1-77 (like VirB4; BXA0077; Q7CMH3) pXO1-78 (like VB4; BXA0107; Q8R8B3) pXO1-79 (like VB6; BXA0108; Q7CMF7) pXO2-09 (like VirB4-C; BXB0008; Q6F059) pXO2-10 (like VirB4-N; BXB0009; Q9RN22) pXO2-15 (like VirD4-C; BXB0014; Q9RN17) pXO2-16 (like VirD4-N; BXB0015; Q7CMB1) pXO2-23/24 (like TadB, TadC; BXB0022; Q9RN08) pXO2-25 (like CpaF, TadA, VirB11; BXB0023; Q6F054) BA4072 (like VD4; Q81WB0) [Gram-positive bacteria (Firmicutes)]
Substrates: protein polypeptide chain
Proteins: Q7CMB1 - pXO2-16 - Bacillus anthracis str. A2012 - 2 TMS; Q7CMF7 - pXO1-79 - Bacillus anthracis str. A2012 - 7 TMS - Membrane / Multi-pass membrane protein; Q7CMG5 - pXO1-67 - Bacillus anthracis str. A2012 - 1 TMS - Membrane / Multi-pass membrane protein; Q7CMG6 - pXO1-66 - Bacillus anthracis str. A2012 - 2 TMS; Q7CMG7 - pXO1-64 - Bacillus anthracis str. A2012 - 1 TMS; Q7CMG9 - pXO1-60 - Bacillus anthracis str. A2012 - 5 TMS - Membrane / Multi-pass membrane protein; Q7CMH0 - pXO1-59 - Bacillus anthracis str. A2012 - Membrane / Multi-pass membrane protein; Q7CMH3 - pXO1-77 - Bacillus anthracis str. A2012 - 1 TMS; Q81WB0 - BA4072 - Bacillus anthracis - Membrane / Multi-pass membrane protein; Q8KYN8 - pXO1-63 - Bacillus anthracis str. A2012 - 1 TMS; Q8KYN9 - pXO1-61 - Bacillus anthracis str. A2012 - 1 TMS - Membrane / Multi-pass membrane protein; Q8KYP0 - pXO1-58 - Bacillus anthracis str. A2012 - Membrane / Multi-pass membrane protein; Q8KYP9 - pXO1-68 - Bacillus anthracis str. A2012 - Membrane / Multi-pass membrane protein; Q8KYQ0 - pXO1-42 - Bacillus anthracis str. A2012 - 5 TMS; Q8R8B3 - pXO1-78 - Thermoanaerobacter tengcongensis - Membrane / Multi-pass membrane protein; pXO2-23/pXO2-24 (Q9RN08) - Uncharacterized protein pXO2-23/BXB0022/GBAA_pXO2_0022 - Bacillus anthracis - 3 TMS; pXO2-15 (Q9RN17) - Uncharacterized protein pXO2-15/BXB0014/GBAA_pXO2_0014 - Bacillus anthracis; pXO2-10 (Q9RN22) - Uncharacterized protein pXO2-10/BXB0009/GBAA_pXO2_0009 - Bacillus anthracis - Membrane / Multi-pass membrane protein
PMIDs: 12004073, 12721629, 11997336, 10475962
Pfam: PF09397, PF02534, PF11797, PF06030, PF00437, PF04610

3.A.7.13.2  The plasmid pLS20 conjugation system. Several conserved conjugation proteins carried on the Bacillus subtilis plasmid pLS20, (VirB1, VirB4, VirB11, VirD2, and VirD4 homologs) assemble at a single cell pole, but also at other sites along the cell membrane, in cells during the lag phase of growth (Bauer et al., 2011).
Example: Plasmid pLS20 conjugation system of Bacillus subtilis VirB1 (Orf30) (E9RJ18) VirB4 (Orf24) (E9RJ16) VirB11 (Orf13) (E9RJ00) VirD2 (Orf34) (E9RJ23) VirD4 (Orf24) (E9RJ12) PO16 (E9RJ01) PO17 (E9RJ02) PO25 (E9RJ10) PO26 (E9RJ11) PO27 (E9RJ12) PO28 (E9RJ13) PO32 (E9RJ17) PO34 (E9RJ19) [Gram-positive bacteria (Firmicutes)]
Substrates: protein polypeptide chain
Proteins: E9RJ18 - Putative lipoprotein - Bacillus subtilis subsp. natto - 1 TMS; E9RJ16 - VirB4 component of type IV secretory pathway - Bacillus subtilis subsp. natto; E9RJ00 - Type II/IV secretion system protein - Bacillus subtilis subsp. natto; E9RJ23 - Putative uncharacterized protein - Bacillus subtilis subsp. natto; E9RJ01 - Putative uncharacterized protein - Bacillus subtilis subsp. natto - 4 TMS; E9RJ02 - Putative uncharacterized protein - Bacillus subtilis subsp. natto - 2 TMS; E9RJ10 - Putative uncharacterized protein - Bacillus subtilis subsp. natto - 1 TMS; E9RJ11 - Putative uncharacterized protein - Bacillus subtilis subsp. natto; E9RJ12 - VirD4 component of type IV secretory pathway - Bacillus subtilis subsp. natto - 4 TMS; E9RJ13 - Putative uncharacterized protein - Bacillus subtilis subsp. natto - 5 TMS; E9RJ17 - Putative uncharacterized protein - Bacillus subtilis subsp. natto - 1 TMS; E9RJ19 - Putative uncharacterized protein - Bacillus subtilis subsp. natto - 1 TMS
PMIDs: 16556997
Pfam: PF00877, PF00437, PF02534

3.A.7.14.1  Type 4 conjugal transfer (tra) system of Gram-positive bacteria, Orf1-Orf15 (Abajy et al., 2007).
Example: Orf1-Orf15 of Gram-positive bacterial (Enterococcus faecalis) conjugal plasmid, pIP501 (most resembles the Trs system of S. aureus; TC#3.A.7.7.1). Orf1 (654aas) (Q52001) (A relaxase, resembles EsaA of S. aureus, 9.A.44.1.1 and MLP1 of S. cerevisiae, 9.A.14.1.1) Orf2 (110aas) (Q52002) (homologous to TrsB of S. aureus) Orf3 (127aas) (Q52003) (homologous to TrsC of S. aureus) Orf4 (190aas) (Q52004) (homologous to TrsD of S. aureus) Orf5 (653aas) (Q52005) (VirB4-like ATPase; homologous to TrsE of S. aureus) Orf6 (450aas) (Q52006) (homologous to TrsF of S. aureus) Orf7 (369aas) (Q8L1D1) (lytic transglycosidase; like TrsG) Orf8 (183aas) (Q9AL12) (like TrsA) Orf9 (143aas) (Q9AL11) Orf10 (551aas) (Q8L1D0) (VirD4-like putative coupling protein; like TrsK) Orf11 (307aas) (Q8L1C9) (most similar to Streptolysin O (1.C.12.1.4)) Orf12 (310aas) (Q8L1C8) (like TrsL) Orf13 (322aas) (Q8L1C7) Orf14 (122aas) (Q7BVV5) Orf15 (282aas) (Q8L1C6) (contains a long stretch TEP tripeptide repeats) [Gram-positive bacteria (Firmicutes)]
Substrates: deoxyribonucleic acid
Proteins: Q52001 - Orf1 - Plasmid pIP501; Q52002 - Orf2 - Plasmid pIP501 - 3 TMS; Q52003 - Orf3 - Plasmid pIP501 - 2 TMS; Q52004 - Orf4 - Plasmid pIP501; Q52005 - Orf5 - Plasmid pIP501; Q52006 - Orf6 - Plasmid pIP501; Q7BVV5 - Orf14 - Streptococcus faecalis - Membrane / Multi-pass membrane protein; Q8L1C6 - Orf15 - Streptococcus faecalis - 2 TMS - Membrane / Multi-pass membrane protein; Q8L1C7 - Orf13 - Streptococcus faecalis - 1 TMS; Q8L1C8 - Orf12 - Streptococcus faecalis - 6 TMS - Membrane / Multi-pass membrane protein; Q8L1C9 - Orf11 - Streptococcus faecalis - 1 TMS - Membrane / Multi-pass membrane protein; Q8L1D0 - Orf10 - Streptococcus faecalis - Membrane / Multi-pass membrane protein; Q8L1D1 - Orf7 - Streptococcus faecalis - 1 TMS - Membrane / Multi-pass membrane protein; Q9AL11 - Orf9 - Streptococcus faecalis - 2 TMS - Membrane / Multi-pass membrane protein; Q9AL12 - Orf8 - Streptococcus faecalis - 1 TMS - Membrane / Multi-pass membrane protein
Structures: 4P0Y, 4P0Z, 4PM3, 4EC6, 4HIC, 6G1T
PMIDs: 2118624, 12826062, 12826055, 2110101, 9663686, 11735367, 7635806
Pfam: PF00746, PF02534, PF05257, PF01464, PF03389

3.A.7.14.2  Conjugation system, IntP/TcpA-J (Bannam et al., 2008; Teng et al., 2008). TcpA but not TcpB is essential for transfer of the conjugative plasmid pCW3 (Parsons et al., 2007). TcpA interacts with other pCW3-encoded proteins to form an essential part of the conjugation complex (Steen et al., 2009).
Example: IntP/TcpA-J of Clostridium perfringens IntP (251aas;0TMSs) (Q15HV4) TcpA (532aas;3TMSs) (Shows similarity to proteins in 3.A.12; e.g. SpoIIIE) (Q15HV3) TcpB (302aas;0TMSs) (Shows similarity to proteins in 3.A.12; e.g. SpoIIIE) (Q2L5Y2) TcpC (359aas;1TMS) (Q15HV1) TcpD (115aas;3TMSs) (Q15HV0) TcpE (125aas;2TMSs) (Q15HU9) TcpF (840aas;0TMSs) (shows limited sequence similarity to 3.A.7.13.1 Q8R8B3) (Q15HU7) TcpG (334aas;1TMS) (Q15HU6) TcpH (831aas;8TMSs(4+4)) (Contains UirB6-like domains and shows sequence similarity in the same regions to 3.A.1.14.18 (Q5HGV2) and 3.A.7.12.1 (O25262)) (Q15HU5) TcpI (164aas;4TMSs) (Q15HU4) TcpH (258aas;1TMS) (Q15HU3) [Gram positive bacteria (Firmicutes)]
Substrates: deoxyribonucleic acid
Proteins: Q15HV4 - IntP - Clostridium perfringens; Q15HV3 - TcpA - Clostridium perfringens - 4 TMS - Cell membrane / Multi-pass membrane protein; Q2L5Y2 - TcpB - Clostridium perfringens - Cell membrane / Multi-pass membrane protein; Q15HV1 - TcpC - Clostridium perfringens - 1 TMS - Cell membrane / Multi-pass membrane protein; Q15HV0 - TcpD - Clostridium perfringens - 3 TMS - Cell membrane / Multi-pass membrane protein; Q15HU9 - TcpE - Clostridium perfringens - 2 TMS; Q15HU7 - TcpF - Clostridium perfringens; Q15HU6 - TcpG - Clostridium perfringens - 1 TMS - Cell membrane / Multi-pass membrane protein; Q15HU5 - TcpH - Clostridium perfringens - 7 TMS - Cell membrane / Multi-pass membrane protein; Q15HU4 - TcpI - Clostridium perfringens - 4 TMS - Cell membrane / Multi-pass membrane protein; Q15HU3 - TcpJ - Clostridium perfringens - 1 TMS - Cell membrane / Multi-pass membrane protein
PMIDs: 16788202, 16452442, 18776010
Pfam: PF00589, PF01580, PF01832, PF00877, PF04307, PF12642

3.A.7.14.3  ICEBs1 mobile element: subunits ConA - G and Q of the conjugation machinery (Johnson and Grossman 2015; Lee et al. 2007; Lee et al. 2012). The integrase, Int or YdcL and the excisionase (Xis or SacV) are also included. Of these subunits, only ConE, ConG and ConQ show good sequence similarity with subunits of TC# 3.A.7.14.2.
Example: Subunits A - G and Q of the ICEBs1 mobile element of the conjugation system of Bacillus subtilis ConA, 58 aas and 2 TMSs ConB, 354 aas and 1 TMS ConC, 82 aas and 2 TMSs ConD, 174 aas and 2 TMSs ConE, 831 aas and 0 TMSs (a VirB6-like ATPase) ConF, 108 aas and 0 or 1 (N-terminal) TMSs ConG, 777 aas and 8 or 9 TMSs ConQ, 180 aas and 2 N-terminal TMSs Int, 368 aas; P96629 Xis, 64 aas; O31490
Substrates: protein, deoxyribonucleic acid
Proteins: QJC87420.1 - ICEBs1 mobile element: subunit A of the conjugation machinery - Bacillus subtilis - 2 TMS; QJC87421 - QJC87421.1 ICEBs1 mobile element: subunit B of the conjugation machinery - Bacillus subtilis - 1 TMS; QJC87422 - QJC87422.1 ICEBs1 mobile element: subunit C of the conjugation machinery - Bacillus subtilis - 2 TMS; QJC87423 - QJC87423.1 ICEBs1 mobile element: subunit D of the conjugation machinery - Bacillus subtilis - 2 TMS; QJC87424 - QJC87424.1 ICEBs1 mobile element: subunit E of the conjugation machinery - Bacillus subtilis; QJC87425 - QJC87425.1 ICEBs1 mobile element: subunit F of the conjugation machinery - Bacillus subtilis; QJC87426 - QJC87426.1 ICEBs1 mobile element: subunit G of the conjugation machinery - Bacillus subtilis - 8 TMS; WP_209283705.1 - coupling conjugation protein ConQ - Bacillus subtilis - 3 TMS; int (P96629) - ICEBs1 integrase - Bacillus subtilis (strain 168) - 1 TMS; xis (O31490) - ICEBs1 excisionase - Bacillus subtilis (strain 168)

3.A.7.15.1  The nonspecific tight adherence fibril (pilus) secretion septum (Flp-1, Flp-2, TadV-RcpCAB Tad ZA-G) (Kachlany et al., 2000; Bhattacharjee et al., 2001; Haase et al., 2003; Schreiner et al., 2003; Wang and Chen, 2005; Tomich et al. 2007). The outer membrane components of the Tad (tight adherence) secreton have been identified (Clock et al. 2008). The tad locus is required for tenacious, nonspecific adherence to surfaces and formation of extremely strong biofilms. This locus is dedicated to the biogenesis of Flp pili, which are required for colonization and virulence (Perez et al. 2006). The formation of biofilms enhances gastrointestinal tolerance and intestinal adhesion of probiotics, presenting great applied potential in increasing the efficacy of probiotics (Gao et al. 2025).
Example: Flp-1,2; RcpCAB; TadA-G, V, Z of Acinobacillus (Aggregatibacter) actinomycetemcomitans Flp-1 (75aas) (Q9ANW5) Flp-2 (76aas) (O66150) RcpA secretin (460aas) (Q8GD00) RcpB (167aas) (Q9X6J2) RcpC (shows 25% identity, 41% similarity with 3.A.1.122.2; O31712)(274aas) (Q8GD01) TadA (ATPase; Most like LvhB11; 3.A.7.5.1; Q9RLR3) (426aas) (Q9XC06) TadB (295aas) (Q9XC05) TadC (288aas) (Q9S4A8) TadD (Most like 8.A.11.1.1; Q9LDC0 peptidyl prolyl isomerase) (253aas) (Q9S4A7) TadE (191aas) (Q9S4A6) TadF (Most like 3.A.7.14.1; Q52001) (200aas) (Q9S4A5) TadG (Most similar to 1.A.13.1.2; Q9UNF7; Ca2+-activated Cl- channel) (Q9S4A4) TadV (142aas) (Q8GD02) TadZ (374aas) (Q8GCZ9) [Gram-negative Bacteria]
Substrates: protein polypeptide chain
Proteins: O66150 - Flp2 - Actinobacillus actinomycetemcomitans (Haemophilus actinomycetemcomitans) - 1 TMS - Cell membrane / Multi-pass membrane protein; Q8GCZ9 - TadZ - Actinobacillus actinomycetemcomitans (Haemophilus actinomycetemcomitans) - Cell membrane / Multi-pass membrane protein; Q8GD02 - TadV - Actinobacillus actinomycetemcomitans (Haemophilus actinomycetemcomitans) - 4 TMS - Cell membrane / Multi-pass membrane protein; Q9ANW5 - Flp1 - Actinobacillus actinomycetemcomitans (Haemophilus actinomycetemcomitans) - 1 TMS; Q9S4A4 - TadG -   - 1 TMS - Cell membrane / Multi-pass membrane protein; Q9S4A5 - TadF - Actinobacillus actinomycetemcomitans (Haemophilus actinomycetemcomitans) - 1 TMS; Q9S4A6 - TadE - Actinobacillus actinomycetemcomitans (Haemophilus actinomycetemcomitans) - 1 TMS - Cell membrane / Multi-pass membrane protein; Q9XC05 - TadB - Actinobacillus actinomycetemcomitans (Haemophilus actinomycetemcomitans) - 5 TMS; Q9XC06 - TadA - Actinobacillus actinomycetemcomitans (Haemophilus actinomycetemcomitans) - 1 TMS
PMIDs: 11359562, 15908406, 11553455, 12717435, 9623911, 16923904, 11029439
Pfam: PF04964, PF00437, PF00482, PF07811, PF01478

3.A.7.16.1  F-like conjugation DNA transfer system (Greub et al., 2004).
Example: The F-type conjugation system of Protochlamydia amoebophila TraA; TrbB; RecD (721aas) (Q6MDD6) TrbC (198aas) (Q6MB92) TraB (408aas) (Q6MBA0) TraC (828aas) (Q6MB95) TraD (556aas) (Q6MB84) TraE (189aas) (Q6MBA2) TraFa (160aas) (Q6MB94) TraFb (263aas) (Q6MB87) TraG (927aas) (Q6MB85) TraH (452aas) (Q6MB86) TraN (184aas) (Q6MB88) TraU (311aas) (Q6MB91) TraW (210aas) (Q6MB93) [Bacteria]
Substrates: protein, deoxyribonucleic acid
Proteins: Q6MDD6 - Putative exodeoxyribonuclease V - Protochlamydia amoebophila (strain UWE25); Q6MB92 - Putative F pilus assembly protein trbC - Protochlamydia amoebophila (strain UWE25); Q6MBA0 - Putative F pilus assembly protein traB - Protochlamydia amoebophila (strain UWE25); Q6MB95 - Putative inner-membrane protein traC - Protochlamydia amoebophila (strain UWE25); Q6MB84 - Putative conjugative transfer protein traD - Protochlamydia amoebophila (strain UWE25) - 3 TMS; Q6MBA2 - Putative F pilus assembly protein traE - Protochlamydia amoebophila (strain UWE25) - 1 TMS; Q6MB94 - Putative F pilus assembly protein traF - Protochlamydia amoebophila (strain UWE25) - 1 TMS; Q6MB87 - Putative F pilus assembly protein traF - Protochlamydia amoebophila (strain UWE25); Q6MB85 - Putative conjugative transfer protein traG - Protochlamydia amoebophila (strain UWE25) - 7 TMS; Q6MB86 - Putative F pilus assembly protein traH - Protochlamydia amoebophila (strain UWE25); Q6MB88 - Putative conjugative transfer protein traN - Protochlamydia amoebophila (strain UWE25); Q6MB91 - Putative F pilus assembly protein traU - Protochlamydia amoebophila (strain UWE25); Q6MB93 - Putative F pilus assembly protein traW - Protochlamydia amoebophila (strain UWE25) - 1 TMS

3.A.7.17.1  The EsxA/B protein secretion pathway system (EPSP) (Anderson et al. 2011; Burts et al. 2005; Chen et al. 2012; Sundaramoorthy et al. 2008). EssC is an integral component of the bacterial """"Type VII"""" secretion system (T7SS). The protein is predicted to consist of an intracellular repeat of forkhead-associated (FHA) domains at the N-terminus, two transmembrane helices and three P-loop containing ATPase-type domains, D1-3, forming the C-terminal intracellular segment. Zoltner et al. 2016 presented crystal structures of the N-terminal FHA domains (EssC-N) and a C-terminal fragment EssC-C from Geobacillus thermodenitrificans, encompassing two of the ATPase-type modules, D2 and D3. Module D2 binds ATP with high affinity whereas D3 does not. The EssC-N and EssC-C constructs are monomeric in solution but the full-length recombinant protein, with molecular weight about 169 kDa, forms a multimer of approximately 1 MDa. The observation of protomer contacts in the crystal structure of EssC-C together with similarity to the DNA translocase FtsK, suggests a model for a hexameric EssC assembly. Such an observation potentially identifies the key component of pore formation required for secretion. The extreme C-terminal ATPase domain appears essential for EssC activity as a key part of the T7SS whilst D2 and FHA domains are required for the production of a stable and functional protein (Zoltner et al. 2016). TheTMSs of EssA and EssB interact, regulating secretion (Ahmed et al. 2018). This system resembles the ESX systems of Mycobacterium tuberculosis (TC# 3.A.24).
Example: EPSP of Staphylococcus aureus (EsaA-C/EssA-C) EsaA (1009 aas) (Q99WU3) EsaB (80 aas) (Q99WU1) EsaC (130 aas) (Q99WT8) EssA (152 aas) (Q99WU2) EssB (444 aas) (Q99WU0) EssC (1479 aas) (Q932J9) EsaD (617aas) (A6QDR8) [Low G+C Gram-postive bacteria]
Substrates: protein, protein
Proteins: essC (Q932J9) - Type VII secretion system protein EssC - Staphylococcus aureus (strain Mu50 / ATCC 700699) - 2 TMS - Cell membrane / Multi-pass membrane protein; esxC (Q99WT8) - Type VII secretion system extracellular protein C - Staphylococcus aureus (strain Mu50 / ATCC 700699) - Cytoplasm; essB (Q99WU0) - Type VII secretion system protein EssB - Staphylococcus aureus (strain Mu50 / ATCC 700699) - 1 TMS; esaB (Q99WU1) - Type VII secretion system accessory factor EsaB - Staphylococcus aureus (strain Mu50 / ATCC 700699) - 1 TMS; essA (Q99WU2) - ESAT-6 secretion machinery protein EssA - Staphylococcus aureus (strain Mu50 / ATCC 700699) - 1 TMS - Cell membrane / Single-pass type I membrane protein; esaA (Q99WU3) - Type VII secretion system accessory factor EsaA - Staphylococcus aureus (strain Mu50 / ATCC 700699) - 6 TMS; A6QDR8 - Putative uncharacterized protein - Staphylococcus aureus (strain Newman) - 2 TMS
PMIDs: 11418146
Pfam: PF08817, PF10661, PF10140, PF01580, PF12538

3.A.7.18.1  The Cpa protein secretion system, PilA-CpaA-F. PilA (58aas) is similar to Flp pilin (1.E.52.3.2) (Tomich et al. 2007).
Example: The Cpa system of Caulobacter crescentus PilA (pilin) (Q9L720) CpaA (Prepilin peptidase) (Q9L719) CpaB (Pilus assembly protein) (Q9L718) CpaC Secretin (Q9L717) CpaD (Pilus assembly protein) (Q9L716) CpaE (Pilus assembly ATPase) (Q9L715) CpaF (Pilus assembly ATPase) (Q9L714) [α-Proteobacteria]
Substrates: toxin
Proteins: Q9L720 - PilA - Caulobacter crescentus - 1 TMS; Q9L719 - CpaA - Caulobacter crescentus - 6 TMS; Q9L718 - CpaB - Caulobacter crescentus - 1 TMS; Q9L717 - CpaC - Caulobacter crescentus; Q9L716 - CpaD - Caulobacter crescentus; Q9L715 - CpaE - Caulobacter crescentus; Q9L714 - CpaF - Caulobacter crescentus

3.A.7.18.2  Type IV-like, Tad-like protein secretion system, the Kil system, potentially containing up to 21 proteins. The genes of this system are encoded within two gene clusters, MXAN_3102-3108 and MXAN_4648-4661. All 21 gene products are included within this TC entry although it is not established that all participate in secretion. The descriptions of the proteins are as listed in UNIPROT. Myxococcus xanthus, a soil bacterium, predates collectively using motility to invade prey colonies. Prey lysis is mostly thought to rely on secreted factors, cocktails of antibiotics and enzymes as well as direct contact with Myxococcus cells. Seef et al. 2021 showed that on surfaces, the coupling of A-motility and contact-dependent killing is the central predatory mechanism driving effective prey colony invasion and consumption. At the molecular level, contact-dependent killing involves a type IV filament-like machinery (Kil) that both promotes motility arrest and prey cell plasmolysis. In this process, Kil proteins assemble at the predator-prey contact site, suggesting that they allow tight contact with prey cells for their intoxication. Kil-like systems form a new class of Tad-like machineries in predatory bacteria, suggesting a conserved function in predator-prey interactions. The system allows a novel cell-cell interaction function for bacterial pilus-like assemblages (Seef et al. 2021).
Example: The Kil system of secretion and predation of Myxococcus xanthus
Substrates: protein
Proteins: Q1D7R8 - Putative lipoprotein - Myxococcus xanthus (strain DK1622); Q1D7R7 - Putative lipoprotein - Myxococcus xanthus (strain DK1622); MXAN_RS15045 (Q1D7R6) - FHA domain protein - Myxococcus xanthus (strain DK1622); MXAN_RS15050 (Q1D7R5) - Type IV leader peptidase family protein - Myxococcus xanthus (strain DK1622) - 6 TMS; MXAN_RS15055 (Q1D7R4) - Protein transporter, outer bacterial membrane secretin (Secretin) family - Myxococcus xanthus (strain DK1622) - 1 TMS; MXAN_RS15060 (Q1D7R3) - Type II/IV secretion system protein - Myxococcus xanthus (strain DK1622) - 1 TMS; MXAN_RS15065 (Q1D7R2) - FHA domain/tetratricopeptide repeat protein - Myxococcus xanthus (strain DK1622) - 1 TMS; MXAN_RS22565 (Q1D3F9) - FHA domain protein - Myxococcus xanthus (strain DK1622); MXAN_RS22570 (Q1D3F8) - FHA domain protein - Myxococcus xanthus (strain DK1622) - 1 TMS; MXAN_RS22575 (Q1D3F7) - Type II secretion system protein F domain protein - Myxococcus xanthus (strain DK1622) - 4 TMS - Membrane / Multi-pass membrane protein; MXAN_RS22580 (Q1D3F6) - Type II secretion system protein F domain protein - Myxococcus xanthus (strain DK1622) - 5 TMS - Membrane / Multi-pass membrane protein; cpaB (Q1D3F5) - Putative Flp pilus assembly protein CpaB - Myxococcus xanthus (strain DK1622) - 1 TMS; MXAN_RS22590 (Q1D3F4) - Putative lipoprotein - Myxococcus xanthus (strain DK1622); MXAN_RS22595 (Q1D3F3) - Uncharacterized protein - Myxococcus xanthus (strain DK1622) - 3 TMS; MXAN_RS22600 (Q1D3F2) - Uncharacterized protein - Myxococcus xanthus (strain DK1622) - 1 TMS; MXAN_RS22605 (Q1D3F1) - Uncharacterized protein - Myxococcus xanthus (strain DK1622); Q1D3F0 - Uncharacterized protein - Myxococcus xanthus; MXAN_RS22615 (Q1D3E9) - Pilus biogenesis protein, TadE family - Myxococcus xanthus (strain DK1622) - 1 TMS; MXAN_RS22620 (Q1D3E8) - Tad domain-containing protein - Myxococcus xanthus (strain DK1622) - 1 TMS; MXAN_RS22625 (Q1D3E7) - Pilus biogenesis protein, TadE family - Myxococcus xanthus (strain DK1622) - 1 TMS; MXAN_RS22630 (Q1D3E6) - zf-HC2 domain-containing protein - Myxococcus xanthus (strain DK1622)

3.A.7.19.1  The putative Pcf type IV protein/DNA secretion (conjugation) system of the Enterococcus faecalis plasmid pCF10. All Pcf proteins with more than 100 aas were included (Hirt et al. 2005).
Example: The Pfc system of Enterococcus faecalis pCF10 plasmid. All Pcf proteins with more than 100 aas were included (Hirt et al. 2005). PcfY, 206 aas, Q5G3L7 PcfC, 609 aas, 3 TMSs, Q5G3N9 PcfD, 719 aas, Q5G3N8 PcfG, 561 aas, Q7X5P3 PcfK, 258 aas, Q5G3N1 PcfJ, 445 aas, Q5G3N2 PcfV, 341 aas, 10 TMSs, Q5G3M0 PcfB, 161 aas, Q5G3P0 PcfF, 118 aas, Q5G3N6 PcfO, 149 aas, 1 TMS, Q5G3M7 PcfA, 202 aas, Q5G3P1 PcfX, 219 aas, Q5G3L8 PcfR, 164 aas, 2 TMSs, Q5G3M4 PcfU, 109 aas, Q5G3M1 PcfL, 182 aas, Q5G3N0 PcfH, 116 aas, 3 TMSs, Q5G3N4 PcfS, 150 aas, ssDNA binding protein, Q5G3M3 PcfT, 192 aas, Q5G3M2 [Firmicutes]
Substrates: deoxyribonucleic acid
Proteins: Q5G3L7 - PcfY - Enterococcus faecalis; Q5G3N9 - PcfC - Enterococcus faecalis - 3 TMS; Q5G3N8 - PcfD - Enterococcus faecalis; Q7X5P3 - PcfG - Enterococcus faecalis; Q5G3N1 - PcfK - Enterococcus faecalis; Q5G3N2 - PcfJ - Enterococcus faecalis; Q5G3M0 - PcfV - Enterococcus faecalis - 10 TMS; Q5G3P0 - PcfB - Enterococcus faecalis; Q5G3N6 - PcfF - Enterococcus faecalis; Q5G3M7 - PcfO - Enterococcus faecalis - 1 TMS; Q5G3P1 - PcfA - Enterococcus faecalis; Q5G3L8 - PcfX - Enterococcus faecalis; Q5G3M4 - PcfR - Enterococcus faecalis - 2 TMS; Q5G3M1 - PcfU - Enterococcus faecalis; Q5G3N0 - PcfL - Enterococcus faecalis; Q5G3N4 - PcfH - Enterococcus faecalis - 3 TMS; Q5G3M3 - Single-stranded DNA-binding protein - Enterococcus faecalis; Q5G3M2 - PcfT - Enterococcus faecalis - 1 TMS
Structures: 6QEQ